1-Alkyl-2-acylglycerol (cpd12273) in ModelSEED biochemistry

formula C4H6O4R2, charge 0, mass 120.0; SMILES *OC[C@H](CO)OC(*)=O

Synonyms: 2-Acyl-1-alkyl-sn-glycerol

KEGG C03201; BiGG ak2g_hs

Formed in:
- H2O + 2-Acyl-1-alkyl-sn-glycero-3-phosphate <=> Phosphate + 1-Alkyl-2-acylglycerol (rxn06610, EC 3.1.3.4)
Consumed in:
- CDPethanolamine + 1-Alkyl-2-acylglycerol <=> CMP + H+ + 1-Alkyl-2-acylglycerophosphoethanolamine (rxn07100, EC 2.7.8.1)
- CDPcholine + 1-Alkyl-2-acylglycerol <=> CMP + H+ + 1-Radyl-2-acyl-sn-glycero-3-phosphocholine (rxn07266, EC 2.7.8.2)